Liver Transcriptome Analysis of the Large Yellow Croaker (Larimichthys crocea) during Fasting by Using RNA-Seq
Liver Transcriptome Analysis of the Large Yellow Croaker (Larimichthys crocea) during Fasting by Using RNA-Seq. Baoying Qian, et al. PLoS One. 2016;11(3):e0150240. PMC4788198, Fig 4

Red indicates significantly upregulated genes, green indicates significantly downregulated genes, blue indicates genes that were both up- and downregulated.
